Menaquinone biosynthesis in Bacillus licheniformis (strain ATCC 14580 / DSM 13 / JCM 2505 / CCUG 7422 / NBRC 12200 / NCIMB 9375 / NCTC 10341 / NRRL NRS-1264 / Gibson 46)

Class: Quinol/quinone metabolism

Member: 2-succinyl-5-enolpyruvyl-6-hydroxy-3-cyclohexene-1-carboxylate synthase, gene menD (BLi03222), UniProt Q65FT2, EC 2.2.1.9
  isochorismate + 2-oxoglutarate + H(+) = 5-enolpyruvoyl-6-hydroxy-2-succinyl-cyclohex-3-ene-1-carboxylate + CO2 [RHEA:25593]
  Cofactors: Mg(2+), Mn(2+), thiamine diphosphate
  Evidence for the pathway: by sequence model
Member: 2-succinylbenzoate--CoA ligase, gene menE (BLi03219), UniProt Q65FT5, EC 6.2.1.26
  2-succinylbenzoate + ATP + CoA = 2-succinylbenzoyl-CoA + AMP + diphosphate [RHEA:17009]
  Evidence for the pathway: by sequence model

Sub-pathway: menaquinol from 1,4-dihydroxy-2-naphthoate
Step 2 of 2: Demethylmenaquinone methyltransferase, gene menG (BLi02410), UniProt Q65I24, EC 2.1.1.163
  a 2-demethylmenaquinol + S-adenosyl-L-methionine = a menaquinol + S-adenosyl-L-homocysteine + H(+) [RHEA:42640]
  Evidence for the pathway: by sequence model
